Kinetic measurements of one enzymatic reaction
Homo sapiens: aldehyde oxidase (EC 1.2.3.1), AOX1 (Q06278). Source: The impact of single nucleotide polymorphisms on human aldehyde oxidase (PMID 22279051).
  forward direction; tissue blood; rate law Michaelis-Menten; recombinant; pH 7.5, 25 °C; kcat/Km(Phenanthridine) 5.217e+04 ± 1.05e+04 M^-1 s^-1, Km(Phenanthridine) 3.9e-06 ± 8e-07 M, kcat 0.2033 ± 0.008333 s^-1, concentration(unknown compound) 2e-07 to 6e-07 M
  forward direction; tissue blood; rate law Michaelis-Menten; recombinant; pH 7.5, 25 °C; concentration(unknown compound) 2e-07 to 6e-07 M, Km(Phenanthridine) 3.9e-06 ± 8e-07 M, kcat 0.08833 ± 0.008333 s^-1, kcat/Km(Phenanthridine) 2.267e+04 ± 1.05e+04 M^-1 s^-1
  forward direction; tissue blood
Homo sapiens: aldehyde oxidase (EC 1.2.3.1), AOX1 (Q06278). Source: In vitro oxidation of famciclovir and 6-deoxypenciclovir by aldehyde oxidase from human, guinea pig, rabbit, and rat liver (PMID 9224775).
  forward direction; tissue liver; rate law Michaelis-Menten; pH 7, 37 °C; Km(Phenanthridine) 1.4e-05 M
Rattus norvegicus: aldehyde oxidase (EC 1.2.3.1), Aox1 (Q9Z0U5). Source: In vitro oxidation of famciclovir and 6-deoxypenciclovir by aldehyde oxidase from human, guinea pig, rabbit, and rat liver (PMID 9224775).
  forward direction; tissue liver; rate law Michaelis-Menten; pH 7, 37 °C; Km(Phenanthridine) 6e-06 M

Reaction: H2O + O2 + Phenanthridine <-> H2O2 + Phenanthridone (SABIO-RK)
MetaNetX Reaction: MNXR172067